An enzyme

## Reaction
demethylphylloquinone + NADPH + H+ = demethylphylloquinol + NADP+

## Reactions in KEGG
2-Phytyl-1,4-naphthoquinone + NADPH + H+ <=> Demethylphylloquinol + NADP+ (R11061)

## Substrates
demethylphylloquinone; NADPH; H+

## Products
demethylphylloquinol; NADP+

## Pathways
Ubiquinone and other terpenoid-quinone biosynthesis (map00130)
Metabolic pathways (map01100)
Biosynthesis of secondary metabolites (map01110)

Name of this enzyme: demethylphylloquinone reductase
EC 1.6.5.12
Class: Oxidoreductases > Acting on NADH or NADPH > With a quinone or similar compound as acceptor
Systematic name: NADPH:demethylphylloquinone oxidoreductase
Also called: ndbB (gene name); NDC1 (gene name); demethylphylloquinone:NADPH oxidoreductase

## Comment
The enzyme, found in plants and cyanobacteria, is involved in the biosynthesis of phylloquinone (vitamin K1), an electron carrier associated with photosystem I. The enzyme is a type II NADPH dehydrogenase and requires a flavine adenine dinucleotide cofactor.

## Orthologs
demethylphylloquinone reductase (NDC1, ndbB, K17872): Arabidopsis NDC1

## History
EC 1.6.5.12 created 2015

## References
Fatihi A et al. A Dedicated Type II NADPH Dehydrogenase Performs the Penultimate Step in the Biosynthesis of Vitamin K1 in Synechocystis and Arabidopsis. Plant Cell 27:1730-41 (2015) PMID:26023160
